EC 3.4.22.B19: YopJ protease (BRENDA)
Reaction: cleaves reversible post-translational modification in form of ubiquitin or a ubiquitin-like protein. It inhibits the host immune response and induces apoptosis by blocking multiple signaling pathways, including the MAPK and NfkappaB pathways in the infected cell
Class: Hydrolases > Acting on peptide bonds (peptidases) > Cysteine endopeptidases
Synonyms: C55.001, outer protein T, virulence factor YopJ, Yersinia outer protein, Yersinia outer protein J, Yersinia outer protein P, Yersinia outer protein T, YopJ, YopJKIM, YopP, YopT

Protein:
- Yersinia sp., Yersinia pseudotuberculosis, Yersinia pestis, Yersinia enterocolitica, Yersinia pestis Kimberley53, Yersinia enterocolitica 8081v, Yersinia pestis KIM5 [Orth 2000, Orth 2002, Monnazzi 2004, Zauberman 2006, Bliska 2006, Sweet 2007, Zhou 2005, Sun 2009, Dach 2009, Wiley 2009, Zauberman 2009, Spinner 2010, Schmidt 2011, Tansini 2012, Zheng 2012, Spinner 2016]
- serogroup O:1 strain 32777 (previously known as IP2777); Yersinia pseudotuberculosis [Zhang 2010]
- strains KIM5 and KIM6; Yersinia pestis [Spinner 2010]
- yopJ (P31498); Yersinia pseudotuberculosis [Galyov 1994, Krause 1991]

Natural substrates and products:
- interaction of Yersinia pestis with macrophages, limitations in YopJ-dependent apoptosis; Yersinia pestis [Zauberman 2006]
- mice infected with wild-type strain of Yersinia pseudotuberculosis show the highest TNF-alpha production on the 21st day after infection in the culture supernatant of cells incubated with LPS. During the infection with mutant strains unable to secrete YopJ, there is no TNF-alpha production on both the 7th and 28th days after infection, but the production is increased on the 21st day with the cells incubated with LPS and HKY (2.1fold higher than the control group); Yersinia pseudotuberculosis [Monnazzi 2004]
- pathogenic Yersinia spp. secrete the effector YopJ into host cells to counteract cytokine production and to induce programmed cell death. YopJ achieves these aims by inactivating mitogen-activated protein kinase and nuclear factor kappaB signaling pathways. YopJ binds to members of the MAPK kinase family and is predicted to have protease activity toward ubiquitin-like proteins; Yersinia pseudotuberculosis, Yersinia pestis, Yersinia enterocolitica [Bliska 2006]
- substrates are highly conserved ubiquitin-like molecules, which are covalently added to numerous regulatory proteins. YopJ protease exerts its pathogenic effect on cells by disrupting this posttranslational modification; Yersinia sp. [Orth 2002]
- the virulence factor YopJ cleaves reversibly post-translational modification in form of ubiquitin or a ubiquitin-like protein. It inhibits the host immune response and induces apoptosis by blocking multiple signaling pathways, including the MAPK and NfkappaB pathways in the infected cell; Yersinia sp. [Orth 2000]
- Cdc42 + H2O -> ?; Yersinia enterocolitica [Schmidt 2011]
- IkappaBalpha-ubiquitin + H2O -> IkappaBalpha + ubiquitin; Yersinia sp. [Sun 2009]
- Rac1 + H2O -> ?; Yersinia enterocolitica [Schmidt 2011]
- RhoA + H2O -> ?; Yersinia enterocolitica [Schmidt 2011]
- TRAF2-ubiquitin + H2O -> TRAF2 + ubiquitin; Yersinia sp. [Sun 2009]
- TRAF2-ubiquitin + H2O -> TRAF2 + ubiquitin (YopJ is a promiscuous deubiquitinating enzyme that negatively regulates signaling by removing ubiquitin moieties from proteins, such as TRAF2, TRAF6, and IkappaBalpha. YopJ cleaves both K48- and K63-linked polyubiquitin); Yersinia pseudotuberculosis [Zhou 2005]
- TRAF3-ubiquitin + H2O -> TRAF3 + ubiquitin (YopJ is a deubiquitinating protease that acts on TRAF proteins to prevent or remove the K63-polymerized ubiquitin conjugates required for signal transduction); Yersinia pestis [Sweet 2007]
- TRAF6-ubiquitin + H2O -> TRAF6 + ubiquitin; Yersinia sp. [Sun 2009]
- TRAF6-ubiquitin + H2O -> TRAF6 + ubiquitin (YopJ is a deubiquitinating protease that acts on TRAF proteins to prevent or remove the K63-polymerized ubiquitin conjugates required for signal transduction); Yersinia pestis [Sweet 2007]
- TRAF6-ubiquitin + H2O -> TRAF6 + ubiquitin (YopJ is a promiscuous deubiquitinating enzyme that negatively regulates signaling by removing ubiquitin moieties from proteins, such as TRAF2, TRAF6, and IkappaBalpha. YopJ cleaves both K48- and K63-linked polyubiquitin); Yersinia pseudotuberculosis [Zhou 2005]

Substrates and products:
- YopH is a tyrosine phosphatase; Yersinia sp. [Sun 2009]
- YopJ is delivered into the target host cytosol via a type III secretion system. YopJ blocks activation of the superfamily of MAPK kinases, including MKKs and IKKbeta. The inhibition results in the inability of the cell to produce cytokines and antiapoptotic machinery; Yersinia sp. [Orth 2000]
- YopJ uses acetyl-coenzyme A to modify the critical serine and threonine residues in the activation loop of MAPKK6 and thereby blocking phosphorylation; Yersinia sp. [Sun 2009]
- no cleavage of (SUMO-1)-7-amido-4-methylcoumarin; Yersinia pseudotuberculosis [Zhou 2005]
- TRAF3-ubiquitin + H2O -> TRAF3 + ubiquitin; Yersinia pestis [Sweet 2007]
- TRAF6-ubiquitin + H2O -> TRAF6 + ubiquitin; Yersinia pestis [Sweet 2007]
- ubiquitin-7-amido-4-methylcoumarin + H2O -> ubiquitin + 7-amino-4-methylcoumarin; Yersinia pseudotuberculosis [Zhou 2005]

KM:
- 0.003 mM for ubiquitin-7-amido-4-methylcoumarin (pH 8.0); Yersinia pseudotuberculosis [Zhou 2005]

Function:
- evolution (different Yersinia strains exhibit a range of cytotoxic activities on macrophages and this heterogeneity has been linked to allelic variation of genes encoding YopJ/YopP proteins, overview); Yersinia pestis [Zheng 2012]
- metabolism (mechanism of enzme YopJKIM-induced cell death, caspase-1 activation, and IL-1beta secretion in primary murine macrophages, overview. Caspase-3/7 activity is low and the caspase-3 substrate poly (ADP-ribose) polymerase is not cleaved in Yersinia pestis KIM5-infected macrophages. Enzyme YopJKIM-mediated cell death and caspase-1 activation occur independent of mitochondrial-directed apoptosis, Apoptotic signaling through caspase-8 and mitochondria is dispensable for KIM5-induced macrophage death, RIP1 and reactive oxygen species are not required for YopJKIM-induced cell death or IL-beta secretion); Yersinia pestis [Zheng 2012]
- physiological function (Yersinia YopJ induces caspase activation in J774A.1 macrophages and human monocyte-derived macrophages. YopJ does not induce pronounced apoptosis in human neutrophils); Yersinia pestis [Spinner 2010]
- physiological function (Yersinia outer protein J is a type III secretion system effector of pathogenic Yersinia, i.e. Yersinia pestis, Yersinia enterocolitica and Yersinia pseudotuberculosis, that is secreted into host cells. YopJ inhibits survival response pathways in macrophages, causing cell death. Allelic variation of enzyme YopJ is responsible for differential cytotoxicity in Yersinia strains. Enzme YopJKIM-induced macrophage death is associated with caspase-1 activation and interleukin-1beta secretion); Yersinia pestis [Zheng 2012]
- physiological function (YopJ deactivates MAPK- and NF-kappaB signaling pathways, and induces apoptosis of immune cells, YopJ inhibits the c-JNK pathway, attenuates the inflammatory responses, and interferes with the cell apoptotic process. When YopJ is replaced with YopP, the YopP-expressing Yersinia pestis strain exhibits high cytotoxic activity against macrophages); Yersinia sp. [Sun 2009]
- physiological function (YopJ kills macrophages and dendritic cells, reduces their production of tumor necrosis factor alpha and interleukin-12, and promotes systemic colonization in mouse models of intestinal Yersinia infection. YopJ-promoted cytotoxicity and systemic colonization are associated with significant increases in neutrophils in spleens and the proinflammatory cytokines interleukin-18 and gamma interferon in serum samples of mice vaccinated with Yersinia pseudotuberculosis. A proinflammatory, rather than anti-inflammatory, process accompanies YopJ-promoted cytotoxicity leading to increased systemic colonization by Yersinia pseudotuberculosis and potentially enhancing adaptive immunity to a live vaccine); Yersinia pseudotuberculosis [Zhang 2010]
- physiological function (YopP induces caspase activation in J774A.1 macrophages and human monocyte-derived macrophages. YopP does not induce pronounced apoptosis in human neutrophils); Yersinia enterocolitica [Spinner 2010]
- physiological function (YopT from Yersinia enterocolitica induces klf2 mRNA expression in cell lines of macrophage and epithelial origin); Yersinia enterocolitica [Dach 2009]
- physiological function (YopT is a cysteine protease which cleaves Rho proteins directly upstream of the post-translationally modified cysteine. Thereby, it releases the GTPases from the membrane leading to their inactivation); Yersinia enterocolitica [Schmidt 2011]
- physiological function (deletion of gene YopJ results in significantly increased IL-8 production. Plasmid-encoded effector Yop proteins, particularly YopJ, prevent IL-8 secretion by human polymorphonuclear leukocytes); Yersinia pestis [Spinner 2016]
- physiological function (expression of YopP in Yersinia pestis enhances its cytotoxicity in macrophages and reduces its virulence); Yersinia pestis [Zauberman 2009]
- physiological function (the enzyme YopJ is involved in the reduction of maturation markers and immunostimulatory capacity of infected dendritic cells, together with enzymes YopH and mainly YopE, which contributes to the ability of Yersinia pseudotuberculosis to evade adaptive immune responses and subsequently inhibit the host's ability to clear the infection, overview); Yersinia pseudotuberculosis [Tansini 2012]
- physiological function (when expressed in Schizosaccharomyces pombe, YopJ sensitizes cells to osmotic and oxidative stresses through a Hri2-dependent mechanism, however, when co-expressed with Yersinia protein kinase A, YopJ protects cells from Yersinia protein kinase A-mediated toxicity, and this protection is entirely dependent on Hri2. YopJ does not confer protection against the toxic effects of the Yersinia virulence factor YopE); Yersinia pestis [Wiley 2009]

Variants:
- C139S (catalytically inactive); Yersinia enterocolitica [Dach 2009]
- C172A (YopJ mutant C172A is inactive against ubiquitin-7-amido-4-methylcoumarin); Yersinia pseudotuberculosis [Zhou 2005]
- C172A (inactive); Yersinia pestis [Wiley 2009]
- C172A (no deubiquitination activity); Yersinia pestis [Sweet 2007]
- C172A (site-directed mutagenesis, catalytically inactive enzyme); Yersinia pestis [Zheng 2012]

Molecular weight:
- 33000 Da; Yersinia sp. [Orth 2000]

Cloning:
- expressed in Schizosaccharomyces pombe; Yersinia pestis [Wiley 2009]

Purification:
- wild-type YopJ and YopJ mutant C172A from insect cells; Yersinia pseudotuberculosis [Zhou 2005]

Names used:
- outer protein T; Yersinia enterocolitica [Schmidt 2011]
- Yersinia outer protein; Yersinia sp., Yersinia pestis [Sun 2009, Zauberman 2009]
- Yersinia outer protein J; Yersinia pseudotuberculosis, Yersinia pestis [Zhang 2010, Wiley 2009, Spinner 2010, Zheng 2012]
- Yersinia outer protein P; Yersinia enterocolitica [Spinner 2010]
- Yersinia outer protein T; Yersinia enterocolitica [Dach 2009]
- YopJ; Yersinia pseudotuberculosis, Yersinia pestis, Yersinia sp. [Monnazzi 2004, Zauberman 2006, Bliska 2006, Sweet 2007, Zhou 2005, Sun 2009, Zhang 2010, Wiley 2009, Zauberman 2009, Spinner 2010, Tansini 2012, Zheng 2012, Spinner 2016]
- YopJKIM; Yersinia pestis [Zheng 2012]
- YopP; Yersinia enterocolitica [Bliska 2006, Spinner 2010]
- YopT; Yersinia enterocolitica [Dach 2009, Schmidt 2011]

References:
[Galyov 1994] Galyov, E.E.; Haakansson, S.; Wolf-Watz, H. Characterization of the operon encoding the YpkA Ser/Thr protein kinase and the YopJ protein of Yersinia pseudotuberculosis (1994), J. Bacteriol., 176, 4532-4548.
[Krause 1991] Krause, M.; Harwood, J.; Fierer, J.; Guiney, D. Genetic analysis of homology between the virulence plasmids of Salmonella dublin and Yersinia pseudotuberculosis (1991), Infect. Immun., 59, 1860-1863.
[Orth 2000] Orth, K.; Xu, Z.; Mudgett, M.B.; Bao, Z.Q.; Palmer, L.E.; Bliska, J.B.; Mangel, W.F.; Staskawicz, B.; Dixon, J.E. Disruption of signaling by Yersinia effector YopJ, a ubiquitin-like protein protease (2000), Science, 290, 1594-1597.
[Orth 2002] Orth, K. Function of the Yersinia effector YopJ (2002), Curr. Opin. Microbiol., 5, 38-43.
[Monnazzi 2004] Monnazzi, L.G.; Carlos, I.Z.; de Medeiros, B.M. Influence of Yersinia pseudotuberculosis outer proteins (Yops) on interleukin-12, tumor necrosis factor alpha and nitric oxide production by peritoneal macrophages (2004), Immunol. Lett., 94, 91-98.
[Zauberman 2006] Zauberman, A.; Cohen, S.; Mamroud, E.; Flashner, Y.; Tidhar, A.; Ber, R.; Elhanany, E.; Shafferman, A.; Velan, B. Interaction of Yersinia pestis with macrophages: limitations in YopJ-dependent apoptosis (2006), Infect. Immun., 74, 3239-3250.
[Bliska 2006] Bliska, J.B. Yersinia inhibits host signaling by acetylating MAPK kinases (2006), ACS Chem. Biol., 1, 349-351.
[Sweet 2007] Sweet, C.R.; Conlon, J.; Golenbock, D.T.; Goguen, J.; Silverman, N. YopJ targets TRAF proteins to inhibit TLR-mediated NF-kappaB, MAPK and IRF3 signal transduction (2007), Cell. Microbiol., 9, 2700-2715.
[Zhou 2005] Zhou, H.; Monack, D.M.; Kayagaki, N.; Wertz, I.; Yin, J.; Wolf, B.; Dixit, V.M. Yersinia virulence factor YopJ acts as a deubiquitinase to inhibit NF-kappaB activation (2005), J. Exp. Med., 202, 1327-1332.
[Sun 2009] Sun, J. Pathogenic bacterial proteins and their anti-inflammatory effects in the eukaryotic host (2009), Antiinflamm. Antiallergy Agents Med. Chem., 8, 214-227.
[Dach 2009] Dach, K.; Zovko, J.; Hogardt, M.; Koch, I.; van Erp, K.; Heesemann, J.; Hoffmann, R. Bacterial toxins induce sustained mRNA expression of the silencing transcription factor klf2 via inactivation of RhoA and Rhophilin 1 (2009), Infect. Immun., 77, 5583-5592.
[Zhang 2010] Zhang, Y.; Bliska, J.B. YopJ-promoted cytotoxicity and systemic colonization are associated with high levels of murine interleukin-18, gamma interferon, and neutrophils in a live vaccine model of Yersinia pseudotuberculosis infection (2010), Infect. Immun., 78, 2329-2341.
[Wiley 2009] Wiley, D.J.; Shrestha, N.; Yang, J.; Atis, N.; Dayton, K.; Schesser, K. The activities of the Yersinia protein kinase A (YpkA) and outer protein J (YopJ) virulence factors converge on an eIF2alpha kinase (2009), J. Biol. Chem., 284, 24744-24753.
[Zauberman 2009] Zauberman, A.; Tidhar, A.; Levy, Y.; Bar-Haim, E.; Halperin, G.; Flashner, Y.; Cohen, S.; Shafferman, A.; Mamroud, E. Yersinia pestis endowed with increased cytotoxicity is avirulent in a bubonic plague model and induces rapid protection against pneumonic plague (2009), PLoS ONE, 4, e5938.
[Spinner 2010] Spinner, J.L.; Seo, K.S.; OLoughlin, J.L.; Cundiff, J.A.; Minnich, S.A.; Bohach, G.A.; Kobayashi, S.D. Neutrophils are resistant to Yersinia YopJ/P-induced apoptosis and are protected from ROS-mediated cell death by the type III secretion system (2010), PLoS ONE, 5, e9279.
[Schmidt 2011] Schmidt, G. Yersinia enterocolitica outer protein T (YopT) (2011), Eur. J. Cell Biol., 90, 955-958.
[Tansini 2012] Tansini, A.; Da Silva, F.; Dos Santos Jr., R.; Placeres, M.; De Medeiros, B.; Carlos, I. Yop effector proteins from Yersinia pseudotuberculosis impair dendritic cell activation (2012), Adv. Exp. Med. Biol., 954, 203-208.
[Zheng 2012] Zheng, Y.; Lilo, S.; Mena, P.; Bliska, J.B. YopJ-induced caspase-1 activation in Yersinia-infected macrophages: independent of apoptosis, linked to necrosis, dispensable for innate host defense (2012), PLoS ONE, 7, e36019.
[Spinner 2016] Spinner, J.; Hasenkrug, A.; Shannon, J.; Kobayashi, S.; Hinnebusch, B. Role of the Yersinia YopJ protein in suppressing interleukin-8 secretion by human polymorphonuclear leukocytes (2016), Microbes Infect., 18, 21-29 .